Hepatoblasts
Organism: Homo sapiens
Source: PanglaoDB, cell type

Members (17):
1. AFP, ALB, CDH1, CEBPA, DLK1, FOXM1, GGT1, HHEX, HNF1B, HNF4A, KRT14, KRT18, KRT8, MAP2K4, MET, PROX1, SMAD5